Organism: Mus musculus
Source: miRTarBase
Content: experimentally tested microRNA to target interactions; genes are those of the organism named

Weak evidence from HITS-CLIP聽, PMID 24038734 (1):
Mill2

microRNA: hsa-miR-3620-5p
